Compound: Phenylacetic acid
KEGG compound C07086
Also called: Benzylformic acid; Phenylacetate; Benzeneacetic acid

Properties
* Formula: C8H8O2
* Exact mass: 136.0524
* Mol weight: 136.15

Reactions
* Phenylacetaldehyde + NAD+ + H2O <=> Phenylacetic acid + NADH + H+ (R02536, EC 1.2.1.39, 1.2.1.5)
* Phenylacetaldehyde + NADP+ + H2O <=> Phenylacetic acid + NADPH + H+ (R02537, EC 1.2.1.5)
* ATP + Phenylacetic acid + CoA <=> AMP + Diphosphate + Phenylacetyl-CoA (R02539, EC 6.2.1.30)
* 2-Phenylacetamide + H2O <=> Phenylacetic acid + Ammonia (R02540, EC 3.5.1.4)
* Penicillin G + H2O <=> 6-Aminopenicillanate + Phenylacetic acid (R04103, EC 3.5.1.11)
* Phenylacetic acid + [Reduced NADPH---hemoprotein reductase] + Oxygen <=> 2-Hydroxyphenylacetate + [Oxidized NADPH---hemoprotein reductase] + H2O (R05487, EC 1.14.14.54)
* Phenylacetic acid <=> 4-Hydroxyphenylacetate (R06790)
* Phenylacetic acid <=> 3-Hydroxyphenylacetate (R06791)
* Phenylacetonitrile + 2 H2O <=> Phenylacetic acid + Ammonia (R07855, EC 3.5.5.1)
* Phenylacetyl-CoA + H2O <=> Phenylacetic acid + CoA (R09840, EC 3.1.2.-)
* Phenylacetic acid <=> Toluene + CO2 (R12504, EC 4.1.1.119)

Pathways
* Phenylalanine metabolism (map00360)
* Styrene degradation (map00643)
* Metabolic pathways (map01100)
* Microbial metabolism in diverse environments (map01120)

Modules
* Phenylacetate degradation, phenylaxetate => acetyl-CoA/succinyl-CoA (M00878)

Classification
* Prodrugs [br08324.html]
* Narcotics and psychotropics in Japan [br08308.html] > Stimulants by Control Act Article 2 Appended Table and Cabinet Order

Cross-references
* CAS: 103-82-2
* PubChem: 9297
* KNApSAcK: C00000750
* PDB-CCD: PAC[PDBj]
* NIKKAJI: J10.117F
